superpathway of hydrolyzable tannin biosynthesis (MetaCyc pathway)

29 reactions in ModelSEED biochemistry, ordered through shared intermediates.

1. UDP-glucose + Gallate <=> UDP + beta-Glucogallin
  UDPglucose:gallate beta-D-glucosyltransferase, rxn02361; EC 2.4.1.136; dG'0 2.6 +/- 0.7 kcal/mol (eQuilibrator)
2. 2 beta-Glucogallin <=> D-Glucose + 1-O,6-O-Digalloyl-beta-D-glucose
  1-O-galloyl-beta-D-glucose:1-O-galloyl-beta-D-glucose O-galloyltransferase, rxn00039; EC 2.3.1.90; dG'0 -1.7 +/- 0.4 kcal/mol (eQuilibrator)
3. beta-Glucogallin + 1-O,6-O-Digalloyl-beta-D-glucose <=> beta-D-Glucose + 1-O,2-O,6-O-Trigalloyl-beta-D-glucose
  RXN-8716.c, rxn25101; EC 2.3.1.-; dG'0 -0.0 +/- 0.0 kcal/mol (eQuilibrator)
4. beta-Glucogallin + 1-O,2-O,6-O-Trigalloyl-beta-D-glucose <=> beta-D-Glucose + 1,2,3,6-Tetrakis-O-galloyl-beta-D-glucose
  RXN-8717.c, rxn25102; EC 2.3.1.-; dG'0 -0.0 +/- 0.0 kcal/mol (eQuilibrator)
5. beta-Glucogallin + 1,2,3,6-Tetrakis-O-galloyl-beta-D-glucose => D-Glucose + H+ + Pentagalloyl-beta-D-glucose
  1-O-Galloyl-beta-D-glucose:1,2,3,6-tetrakis-O-galloyl-beta-D-glucose 4-O-galloyltransferase, rxn03101; EC 2.3.1.143
6. O2 + 2 H+ + Pentagalloyl-beta-D-glucose => 2 H2O + Eugeniin
  RXN-8719.c, rxn25104; EC 1.10.3.-
7. O2 + 5 H+ + 2 Eugeniin => 3 H2O + cornusiin E
  RXN-8720.c, rxn25105; EC 1.10.3.-
8. Gallate + UDP-GLUCOSE <=> UDP + beta-Glucogallin
  UDPglucose:vanillate 1-O-glucosyltransferase, rxn19756; EC 2.4.1.136; dG'0 2.0 +/- 0.6 kcal/mol (eQuilibrator)
9. 2 beta-Glucogallin <=> beta-D-Glucose + 1-O,6-O-Digalloyl-beta-D-glucose
  1-O-galloyl-beta-D-glucose:1-O-galloyl-beta-D-glucose O-galloyltransferase, rxn15012; EC 2.3.1.90; dG'0 -1.5 +/- 0.2 kcal/mol (eQuilibrator)
10. 2 1-O,6-O-Digalloyl-beta-D-glucose <=> 1-O,2-O,6-O-Trigalloyl-beta-D-glucose + 6-O-galloylglucose
  RXN-8718.c, rxn25103; EC 2.3.1.-; dG'0 -0.0 +/- 0.0 kcal/mol (eQuilibrator)
11. beta-Glucogallin + 1-O,2-O,6-O-Trigalloyl-beta-D-glucose <=> D-Glucose + 1,2,3,6-Tetrakis-O-galloyl-beta-D-glucose
  unnamed reaction, rxn47598; dG'0 -0.2 +/- 0.3 kcal/mol (eQuilibrator)
12. beta-Glucogallin + 1,2,3,6-Tetrakis-O-galloyl-beta-D-glucose => H+ + beta-D-Glucose + Pentagalloyl-beta-D-glucose
  1-O-Galloyl-beta-D-glucose:1,2,3,6-tetrakis-O-galloyl-beta-D-glucose 4-O-galloyltransferase, rxn15471; EC 2.3.1.143
13. beta-Glucogallin + Pentagalloyl-beta-D-glucose <=> beta-D-Glucose + 4-O-digalloyl-1,2,3,6-tetra-O-beta-D-galloylglucose
  RXN-8721.c, rxn25106; EC 2.3.1.-; dG'0 4.5 +/- 0.6 kcal/mol (eQuilibrator)
14. beta-Glucogallin + 4-O-digalloyl-1,2,3,6-tetra-O-beta-D-galloylglucose <=> beta-D-Glucose + 2,4-O-digalloyl-1,3,6-tri-O-beta-D-galloylglucose
  RXN-8727.c, rxn25112; EC 2.3.1.-; dG'0 4.6 +/- 0.6 kcal/mol (eQuilibrator)
15. beta-Glucogallin + Pentagalloyl-beta-D-glucose <=> beta-D-Glucose + 3-O-digalloyl-1,2,4,6-tetra-O-beta-D-galloylglucose
  RXN-8722.c, rxn25107; EC 2.3.1.-; dG'0 4.5 +/- 0.6 kcal/mol (eQuilibrator)
16. beta-Glucogallin + 3-O-digalloyl-1,2,4,6-tetra-O-beta-D-galloylglucose <=> beta-D-Glucose + 3-O-trigalloyl-1,2,4,6-tetra-O-beta-D-galloylglucose
  RXN-8726.c, rxn25111; EC 2.3.1.-; dG'0 4.7 +/- 0.6 kcal/mol (eQuilibrator)
17. beta-Glucogallin + Pentagalloyl-beta-D-glucose <=> beta-D-Glucose + 2-O-digalloyl-1,3,4,6-tetra-O-beta-D-galloylglucose
  RXN-8723.c, rxn25108; EC 2.3.1.-; dG'0 4.5 +/- 0.6 kcal/mol (eQuilibrator)
18. beta-Glucogallin + 2-O-digalloyl-1,3,4,6-tetra-O-beta-D-galloylglucose <=> beta-D-Glucose + 2,3-O-digalloyl-1,4,6-tri-O-beta-D-galloylglucose
  RXN-8724.c, rxn25109; EC 2.3.1.-; dG'0 4.6 +/- 0.6 kcal/mol (eQuilibrator)
19. beta-Glucogallin + 2-O-digalloyl-1,3,4,6-tetra-O-beta-D-galloylglucose <=> beta-D-Glucose + 2,4-O-digalloyl-1,3,6-tri-O-beta-D-galloylglucose
  RXN-8725.c, rxn25110; EC 2.3.1.-; dG'0 4.6 +/- 0.6 kcal/mol (eQuilibrator)
20. beta-Glucogallin + 4-O-digalloyl-1,2,3,6-tetra-O-beta-D-galloylglucose <=> D-Glucose + 2,4-O-digalloyl-1,3,6-tri-O-beta-D-galloylglucose
  unnamed reaction, rxn42357; dG'0 4.5 +/- 0.6 kcal/mol (eQuilibrator)
21. beta-Glucogallin + Pentagalloyl-beta-D-glucose <=> D-Glucose + 2-O-digalloyl-1,3,4,6-tetra-O-beta-D-galloylglucose
  unnamed reaction, rxn41457; dG'0 4.4 +/- 0.6 kcal/mol (eQuilibrator)
22. beta-Glucogallin + 2-O-digalloyl-1,3,4,6-tetra-O-beta-D-galloylglucose <=> D-Glucose + 2,4-O-digalloyl-1,3,6-tri-O-beta-D-galloylglucose
  unnamed reaction, rxn44992; dG'0 4.5 +/- 0.6 kcal/mol (eQuilibrator)
23. beta-Glucogallin + 3-O-digalloyl-1,2,4,6-tetra-O-beta-D-galloylglucose <=> D-Glucose + 3-O-trigalloyl-1,2,4,6-tetra-O-beta-D-galloylglucose
  unnamed reaction, rxn42708; dG'0 4.5 +/- 0.6 kcal/mol (eQuilibrator)
24. beta-Glucogallin + Pentagalloyl-beta-D-glucose <=> D-Glucose + 3-O-digalloyl-1,2,4,6-tetra-O-beta-D-galloylglucose
  unnamed reaction, rxn44850; dG'0 4.4 +/- 0.6 kcal/mol (eQuilibrator)
25. beta-Glucogallin + Pentagalloyl-beta-D-glucose <=> D-Glucose + 4-O-digalloyl-1,2,3,6-tetra-O-beta-D-galloylglucose
  unnamed reaction, rxn47073; dG'0 4.4 +/- 0.6 kcal/mol (eQuilibrator)
26. beta-Glucogallin + 2-O-digalloyl-1,3,4,6-tetra-O-beta-D-galloylglucose <=> D-Glucose + 2,3-O-digalloyl-1,4,6-tri-O-beta-D-galloylglucose
  unnamed reaction, rxn47353; dG'0 4.5 +/- 0.6 kcal/mol (eQuilibrator)
27. beta-Glucogallin + 1-O,6-O-Digalloyl-beta-D-glucose <=> D-Glucose + 1-O,2-O,6-O-Trigalloyl-beta-D-glucose
  unnamed reaction, rxn48435; dG'0 -0.2 +/- 0.3 kcal/mol (eQuilibrator)
28. O2 + 4 Eugeniin => 2 H2O + 2 cornusiin E
  unnamed reaction, rxn41158
29. O2 + 2 Pentagalloyl-beta-D-glucose => 2 H2O + 2 Eugeniin
  unnamed reaction, rxn42929

Classes: Phenylpropanoid Derivative Biosynthesis; Secondary Metabolite Biosynthesis

Contains: cornusiin E biosynthesis; gallotannin biosynthesis; pentagalloylglucose biosynthesis